Nogales2020 - Genome-scale metabolic network of Pseudomonas putida (iJN1462) (BioModels BIOMD0000001093): Pantothenate and CoA biosynthesis
Organism: Pseudomonas putida
13 reactions and 15 genes.
The model assigns no subsystems; reactions are grouped by the KEGG pathway of their KEGG reaction, so a group may be only a fragment of its pathway.

reaction | equation | compartment | EC | gene rule | PMID
Dihydropyrimidinase (5,6-dihydrouracil) | 5,6-dihydrouracil + H2O => N-Carbamoyl-beta-alanine + H+ | cytosol | 3.5.2.2 | pydB [PP_4036] | -
B-ureidopropionase | N-Carbamoyl-beta-alanine + H2O + 2 H+ => Beta-Alanine + CO2 + Ammonium | cytosol | 3.5.1.6 | PP_0614 or hyuC [PP_4034] | -
Pantothenate synthase | Beta-Alanine + ATP + (R)-Pantoate => AMP + H+ + (R)-Pantothenate + Diphosphate | cytosol | 6.3.2.1 | panC [PP_4700] | -
Pantothenate kinase | ATP + (R)-Pantothenate => D-4'-Phosphopantothenate + ADP + H+ | cytosol | 2.7.1.33 | coaX [PP_0438] | -
Phosphopantothenate-cysteine ligase | D-4'-Phosphopantothenate + CTP + L-Cysteine => N-((R)-4-Phosphopantothenoyl)-L-cysteine + CMP + H+ + Diphosphate | cytosol | 6.3.2.5 | dfp [PP_5285] | -
Phosphopantothenoylcysteine decarboxylase | N-((R)-4-Phosphopantothenoyl)-L-cysteine + H+ => CO2 + Pantetheine 4'-phosphate | cytosol | 4.1.1.36 | dfp [PP_5285] | -
Pantetheine-phosphate adenylyltransferase | ATP + H+ + Pantetheine 4'-phosphate => Dephospho-CoA + Diphosphate | cytosol | 2.7.7.3 | coaD [PP_5123] | -
Dephospho-CoA kinase | ATP + Dephospho-CoA => ADP + CoA + H+ | cytosol | 2.7.1.24 | coaE [PP_0631] | -
ATP:pantetheine-4'-phosphate adenylyltransferase | ATP + 2 H+ + Pantetheine 4'-phosphate => Dephospho-CoA + Diphosphate | cytosol | 2.7.7.3 | coaD [PP_5123] | -
Valine transaminase | 2-Oxoglutarate + L-Valine <=> 3-Methyl-2-oxobutanoate + L-Glutamate | cytosol | 2.6.1.42, 2.6.1.6 | ilvE [PP_3511] | -
3-methyl-2-oxobutanoate hydroxymethyltransferase | 3-Methyl-2-oxobutanoate + H2O + 5,10-Methylenetetrahydrofolate => 2-Dehydropantoate + 5,6,7,8-Tetrahydrofolate | cytosol | 2.1.2.11 | panB [PP_4699] | -
2-dehydropantoate 2-reductase | 2-Dehydropantoate + H+ + NADPH => NADP+ + (R)-Pantoate | cytosol | 1.1.1.169 | PP_2998 or panE [PP_1351] or PP_2325 | -
Dihydrouracil dehydrogenase (NADP) | 5,6-dihydrouracil + NADP+ <=> H+ + NADPH + Uracil | cytosol | 1.3.1.2 | pydA [PP_4038] and pydX [PP_4037] | -